Reaction: NAD+ + H2O + 1-Octanal <-> NADH + H+ + Octanoate (SABIO-RK)

Homo sapiens: aldehyde dehydrogenase (NAD+) (EC 1.2.1.3).
  H2O + 1-Octanal + NAD+ => Octanoate + NADH + H+; rate law Michaelis-Menten; recombinant; pH 9, 37 °C; Km(1-Octanal) 7e-06 M, concentration(NAD+) 0.0005 M
Homo sapiens: aldehyde dehydrogenase (NAD+) (EC 1.2.1.3). Source: Kinetics and Specificity of Human Liver Aldehyde Dehydrogenases toward Aliphatic, Aromatic, and Fused Polycyclic Aldehydes (PMID 8605195).
  1-Octanal + NAD+ + H2O => H+ + Octanoate + NADH; tissue liver; pH 9.5, 25 °C; Km(1-Octanal) 1.2e-08 ± 2e-09 M, kcat 4.167 ± 0.1667 s^-1
Homo sapiens: aldehyde dehydrogenase (NAD+) (EC 1.2.1.3), ALDH2 (P05091). Source: Kinetics and Specificity of Human Liver Aldehyde Dehydrogenases toward Aliphatic, Aromatic, and Fused Polycyclic Aldehydes (PMID 8605195).
  1-Octanal + NAD+ + H2O => H+ + NADH + Octanoate; tissue liver; pH 9.5, 25 °C; Km(1-Octanal) 2.8e-08 ± 4e-09 M, kcat 15 ± 0.5 s^-1
Homo sapiens: aldehyde dehydrogenase (NAD+) (EC 1.2.1.3), ALDH7A1 (P49419). Source: Aldehyde dehydrogenase 7A1 (ALDH7A1) is a novel enzyme involved in cellular defense against hyperosmotic stress (PMID 20207735).
  NAD+ + 1-Octanal + H2O => NADH + H+ + Octanoate; rate law Michaelis-Menten; recombinant; pH 8, 25 °C; Km(1-Octanal) 1.75e-05 ± 2.1e-06 M, concentration(NAD+) 0.001 M, Vmax/Km(1-Octanal) 0.06883 l g^-1 s^-1, Vmax 1.205e-06 ± 5.333e-08 mol s^-1 g^-1
Homo sapiens: long-chain-aldehyde dehydrogenase (EC 1.2.1.48). Source: Human liver fatty aldehyde dehydrogenase: microsomal localization, purification, and biochemical characterization (PMID 9133646).
  NAD+ + H2O + 1-Octanal => Octanoate + NADH; tissue liver; pH 9.8, 37 °C; Vmax/Km(1-Octanal) 33.33 l g^-1 s^-1, concentration(NAD+) 0.0015 M, concentration(unknown compound) 0.005 mg/ml, Vmax 0.00105 mol s^-1 g^-1, Km(1-Octanal) 3.2e-05 M
Homo sapiens: aldehyde dehydrogenase [NAD(P)+] (EC 1.2.1.5), ALDH3A1 (P30838). Source: Identification and characterization of a novel class 3 aldehyde dehydrogenase overexpressed in a human breast adenocarcinoma cell line exhibiting oxazaphosphorine-specific acquired resistance (PMID 8328987).
  H2O + NAD+ + 1-Octanal => H+ + NADH + Octanoate; tissue breast cancer cell; rate law Michaelis-Menten; pH 8.1, 37 °C; Km(1-Octanal) 6.7e-05 M, Vmax 0.0001201 mol s^-1 g^-1, concentration(NAD+) 0.001 M, concentration(1-Octanal) 1e-05 to 0.0005 M, Vmax/Km(1-Octanal) 1.8 l g^-1 s^-1
  NAD+ + 1-Octanal + H2O => H+ + NADH + Octanoate; tissue gastric mucosa; rate law Michaelis-Menten; pH 8.1, 37 °C; concentration(NAD+) 0.001 M, Km(1-Octanal) 0.000113 M, Vmax 0.0002538 mol s^-1 g^-1, Vmax/Km(1-Octanal) 2.25 l g^-1 s^-1, concentration(1-Octanal) 1e-05 to 0.0005 M
Mus musculus: aldehyde dehydrogenase [NAD(P)+] (EC 1.2.1.5), Aldh1a3 (Q9JHW9). Source: Characterization of retinaldehyde dehydrogenase 3 (PMID 16241904).
  H2O + NAD+ + 1-Octanal => H+ + NADH + Octanoate; Kd(1-Octanal) 1.6e-07 M, Km(1-Octanal) 9e-07 M, kcat/Km(1-Octanal) 6e+06 M^-1 s^-1, concentration(NAD+) 0.0005 M, concentration(Enzyme) 2e-09 to 2e-07 M, kcat 5.4 s^-1, concentration(1-Octanal) 0 to 0.0001 M
  NAD+ + H2O + 1-Octanal => NADH + Octanoate + H+; rate law Michaelis-Menten; recombinant; pH 8.5, 37 °C; concentration(unknown compound) 2e-09 to 2e-07 M, Kd(1-Octanal) 2.5e-07 M, concentration(NAD+) 0.0005 M, kcat/Km(1-Octanal) 6.9e+06 M^-1 s^-1, Km(1-Octanal) 7e-07 M, concentration(1-Octanal) 0 to 0.0001 M, kcat 4.8 s^-1
  1-Octanal + H2O + NAD+ => Octanoate + NADH + H+; concentration(1-Octanal) 0.0001 M, concentration(Enzyme) 1e-08 M, kcat/Km(1-Octanal) 1e+05 M^-1 s^-1, Kd(1-Octanal) 1.3e-07 ± 8e-08 M, kcat 3.1 s^-1, Km(NAD+) 4.31e-05 M, concentration(NAD+) 0 to 0.001 M
  1-Octanal + H2O + NAD+ => H+ + NADH + Octanoate; rate law Michaelis-Menten; recombinant; pH 8.5, 37 °C; concentration(NAD+) 0 to 0.001 M, concentration(unknown compound) 1e-08 M, concentration(1-Octanal) 0.0001 M, Km(NAD+) 5.28e-05 M, Kd(1-Octanal) 1.6e-07 ± 3e-08 M, kcat 3.3 s^-1, kcat/Km(1-Octanal) 1e+05 M^-1 s^-1
  H2O + NAD+ + 1-Octanal => Octanoate + H+ + NADH; Kd(NADH) 3.974e-05 ± 2.22e-06 M
  1-Octanal + NAD+ + H2O => Octanoate + NADH + H+; Kd(NADH) 2.56e-05 ± 3.76e-06 M
  NAD+ + 1-Octanal + H2O => Octanoate + H+ + NADH; inhibited by Thyroid; Ki(Thyroid) 3.77e-05 ± 3.76e-06 M
Rattus norvegicus: aldehyde dehydrogenase (NAD+) (EC 1.2.1.3).
  1-Octanal + H2O + NAD+ => NADH + Octanoate + H+; rate law Michaelis-Menten; pH 9, 37 °C; Km(1-Octanal) 6e-06 M, concentration(NAD+) 0.0005 M
  H2O + NAD+ + 1-Octanal => NADH + H+ + Octanoate; rate law Michaelis-Menten; recombinant; pH 9, 37 °C; Km(1-Octanal) 7e-06 M, concentration(NAD+) 0.0005 M
Rattus norvegicus: aldehyde dehydrogenase (NAD+) (EC 1.2.1.3). Source: Rat liver aldehyde dehydrogenase. I. Isolation and characterization of four high Km normal liver isozymes (PMID 6480593).
  H2O + 1-Octanal + NAD+ => Octanoate + H+ + NADH; tissue liver; concentration(1-Octanal) 0.005 M, Vmax 0.0001442 mol s^-1 g^-1, concentration(NAD+) 0.001 M
  H2O + 1-Octanal + NAD+ => NADH + H+ + Octanoate; tissue liver; concentration(1-Octanal) 0.005 M, concentration(NAD+) 0.001 M, Vmax 0.0002606 mol s^-1 g^-1
  1-Octanal + NAD+ + H2O => NADH + H+ + Octanoate; tissue liver; Vmax 0.0002522 mol s^-1 g^-1, concentration(NAD+) 0.001 M, concentration(1-Octanal) 0.005 M
  1-Octanal + NAD+ + H2O => NADH + Octanoate + H+; tissue liver; concentration(1-Octanal) 0.005 M, concentration(NAD+) 0.001 M, Vmax 0.0004269 mol s^-1 g^-1